Automatic matches of the figure's words to Homo sapiens gene names (unchecked): ATR, POLB, UNG, MSH2, MSH6, EXO1, POLN

Caption: (A) ssDNA exposed during replication fork progression is a substrate for cytosine deamination. Active replication forks expose ssDNA on the lagging strand. Stalled replication forks expose ssDNA on both the leading and lagging strand, which activates ATR to stop replication and stabilize the fork through controlled fork reversal. Endonuclease cleavage causes replication fork collapse into one-ended DNA DSBs, which must be resected before repair by HR.(B) ssDNA exposed during transcription is a substrate for cytosine deamination. RNA polymerase (RNAP) exposes ssDNA while synthesizing nascent RNA (red) at the transcription bubble and behind the RNAP as a result of negative supercoiling (left). Transcription stress induces the formation of R-loops (middle), which exposes long stretches of ssDNA on the non-template strand. R-loops may be resolved in DSBs through cleavage by TC-NER components XPF and XPG (right).(C) Mechanism of enzyme-induced somatic hypermutation (SHM). Cytosine deamination generates a U:G mismatch, which is recognized by uracil glycosylase UNG to generate an abasic site opposite the G. Apurinic/apyrimidinic endodeoxyribonuclease (APE) excises the abasic nucleotide which is repaired by POLb. If the abasic site is replicated over prior to repair, this can give rise to transition or transversion mutations (N). If the U:G mismatch is replicated prior to repair, C>T substitution occurs. Mutations at neighboring A:T base pairs can occur if the U:G pair is recognized by the MMR pathway and repaired by error prone polymerase eta (Polη).(D) Mechanisms of enzyme-induced rearrangements and class-switch recombination (CSR). If cytosine deamination occurs nearby on opposite strands, repair through BER or MMR will form DNA DSBs, leading to chromosomal rearrangements or CSR.
Paper: Endogenous DNA Damage as a Source of Genomic Instability in Cancer. Anthony Tubbs, et al. Cell. 2017 Feb 9;168(4):644-656. PMC6591730, F3
Pathway figure: Causes and Consequences of Enzyme-Induced Cytosine Deamination
